EC 1.1.1.306: S-(hydroxymethyl)mycothiol dehydrogenase

Other names: mycothiol-dependent formaldehyde dehydrogenase; NAD/factor-dependent formaldehyde dehydrogenase
Class: Oxidoreductases (EC 1.-.-.-) > Acting on the CH-OH group of donors (EC 1.1.-.-) > With NAD(+) or NADP(+) as acceptor (EC 1.1.1.-)
Reaction catalysed:
- S-(hydroxymethyl)mycothiol + NAD(+) = S-formylmycothiol + NADH + H(+)
Rhea reactions: S-(hydroxymethyl)mycothiol + NAD(+) = S-formylmycothiol + NADH + H(+) (RHEA:28502)
Comments:
- S-hydroxymethylmycothiol is believed to form spontaneously from formaldehyde and mycothiol.
- This enzyme oxidizes the product of this spontaneous reaction to S-formylmycothiol, in a reaction that is analogous to EC 1.1.1.284, S-(hydroxymethyl)glutathione dehydrogenase.
- Formerly EC 1.2.1.66.
Cofactors recorded on its proteins: Zn(2+) (1)

Swiss-Prot proteins (1 in 1 organisms):
- Amycolatopsis methanolica: P80094
